Reaction: KDO 2 lipid A (MNXM1093281) + dimyristoyl phosphatidic acid (MNXM737414) = KDO 2 lipid A with 1 diphosphate (MNXM1093283) + 1,2 ditetradecanoylglycerol (MNXM2902)
Not balanced or not checked.
Compounds:
- KDO 2 lipid A (MNXM1093281; biggM:lipaA)
- dimyristoyl phosphatidic acid (MNXM737414; chebi:62085), C31H61O8P, charge 0, SMILES CCCCCCCCCCCCCC(=O)OCC(COP(=O)(O)O)OC(=O)CCCCCCCCCCCCC
- KDO 2 lipid A with 1 diphosphate (MNXM1093283; biggM:lipaF)
- 1,2 ditetradecanoylglycerol (MNXM2902; chebi:83320), C31H60O5, charge 0, SMILES CCCCCCCCCCCCCC(=O)OCC(CO)OC(=O)CCCCCCCCCCCCC

The same reaction in each source database:
- BiGG: 1,2-Diacyl-sn-glycerol (ditetradecanoyl, n-C14:0) + KDO 2  lipid  A  with 1 diphosphate C110H196N2O42P3 = 1,2-ditetradecanoyl-sn-glycerol 3-phosphate + KDO 2  lipid  A  C110H196N2O39P2

Names: Endotoxin Synthesis phosphotransferase n C14 0

Source identifiers: BiGG EDTXSF140
MetaNetX MNXR156151
